# RBFOX1
Type: protein
Organism: Homo sapiens
Identifier: Q9NWB1
Protein name: RNA binding protein fox-1 homolog 1

Curated causal relations that act on it:
- MECP2 (Methyl-CpG-binding protein 2) represses the expression of RBFOX1 by transcriptional regulation.
  Evidence (PMID 18511691; Mus musculus, hypothalamus): MeCP2 binds to the promoter region of six target genes. ChIP with anti-MeCP2 antibody shows that MeCP2 binds to the promoter regions of activated targets Sst, Oprk1, Gamt, and Gprin1, and repressed targets Mef2c and A2bp1.